GPR22 (Homo sapiens): relations recorded in Comparative Toxicogenomics Database

GPR22 is affected by 17beta-estradiol [PMID 31614463]; 2,2',4,4'-Tetrabromodiphenyl ether [PMID 19095052]; 8-Br-cAMP [PMID 22079614]; doxorubicin [PMID 29803840, 30031762]; entinostat [PMID 27188386]; perfluorohexanesulfonic acid [PMID 25812627]; perfluorononanoic acid [PMID 25812627]; perfluorooctane-1-sulfonic acid [PMID 25812627]; perfluorooctanoic acid [PMID 25812627]; sunitinib [PMID 31533062]; thapsigargin [PMID 22378314]; thimerosal [PMID 27188386]; valproic acid [PMID 23179753].